Pathway figure: Effect of BM polarity on procession of recombination intermediates
Paper: Polarity and Bypass of DNA Heterology during Branch Migration of Holliday Junctions by Human RAD54, BLM, and RECQ1 Proteins. Olga M. Mazina, et al. J Biol Chem. 2012 Apr 6;287(15):11820-11832. PMC3320930, F10

Caption: Effect of BM polarity on procession of recombination intermediates. A, in the RAD51 pathway, a DNA double-strand break (DSB) is processed by 5′ end resection to produce DNA with a 3′ ssDNA tail. RAD51 (gray ovals) forms a filament with an exposed 3′ ssDNA tail and promotes DNA invasion to form JMs. After DNA repair synthesis, JMs are then either extended or dissociated through BM by specialized enzymes (blue shape). B, in the RecA pathway, a lesion (X shape) in the leading strand of DNA replication results in a stalled replication fork, exposing a region of ssDNA. The RecA filament (gray ovals) forms on the exposed ssDNA and promotes invasion with the lagging strand template, forming JMs. Then RuvAB (blue shape) will extend JMs through BM in the 5′→3′.
